# References for The Leaf Senescence Related (LSR) Family (TC 9.B.463)

Feng, G., Y. Zhong, and W. Zou. (2022). Lipid transporter LSR1 positively regulates leaf senescence in Arabidopsis. Plant Signal Behav 17: 2007328.